Organism: Homo sapiens

Complexes listed under this subunit:
1. KICSTOR complex: SZT2, ITFG2, KICS2, [this subunit] [CORUM, ComplexPortal, hu.MAP; PMID 28199306, 14755292]

Subunit: KPTN